Reaction: NAD+ + Coenzyme A + Butanal <-> NADH + H+ + Butanoyl-CoA (SABIO-RK)
Pathways: Butanoate metabolism; Metabolic pathways; Microbial metabolism in diverse environments
KEGG Reaction: R01172
MetaNetX Reaction: MNXR153110
Rhea Reaction: 22970

Burkholderia xenovorans LB400: acetaldehyde dehydrogenase (acetylating) (EC 1.2.1.10), bphI (P51015), bphJ (Q79AF6), bphI (P51015). Source: Characterization of an aldolase-dehydrogenase complex that exhibits substrate channeling in the polychlorinated biphenyls degradation pathway (PMID 19476337).
  Butanal + NAD+ + Coenzyme A => Butanoyl-CoA + NADH + H+; rate law Michaelis-Menten; recombinant; pH 8, 25 °C; Km(Butanal) 0.0317 ± 0.0022 M, kcat/Km(Butanal) 300 ± 2 M s^-1, concentration(Butanal) 0.00231 to 0.115 M, kcat 9.5 ± 0.2 s^-1, concentration(Coenzyme A) 0.0001 M, concentration(NAD+) 0.0004 M
Clostridium acetobutylicum: butanal dehydrogenase (EC 1.2.1.57).
  Butanoyl-CoA + H+ + NADH => Butanal + Coenzyme A + NAD+; pH 7, 25 °C; concentration(NADH) 0.00032 M, concentration(Butanoyl-CoA) 0 to 0.0002 M, concentration(unknown compound) 0.003 to 0.012 mg/ml, Km(Butanoyl-CoA) 4.5e-05 M, Vmax 3.017e-10 mol/s
  Butanoyl-CoA + NADH + H+ => NAD+ + Coenzyme A + Butanal; pH 7, 25 °C; Km(NADH) 3e-06 M, Vmax 2.45e-10 mol/s, concentration(unknown compound) 0.003 to 0.012 mg/ml, concentration(Butanoyl-CoA) 0.0002 M, concentration(NADH) 0 to 0.00032 M
  Coenzyme A + Butanal + NAD+ => NADH + H+ + Butanoyl-CoA; pH 9, 25 °C; concentration(Coenzyme A) 0.0002 M, Vmax 1.458e-08 mol/s, concentration(unknown compound) 0.0025 to 0.25 mg/ml, Km(Butanal) 0.0016 M, concentration(Butanal) 0 to 0.01 M, concentration(NAD+) 0.001 M
  NAD+ + Butanal + Coenzyme A => Butanoyl-CoA + NADH + H+; pH 9, 25 °C; concentration(Butanoyl-CoA) 0.01 M, concentration(NAD+) 0.001 M, concentration(Coenzyme A) 0 to 0.0002 M, Km(Coenzyme A) 4.5e-05 M, Vmax 1.542e-08 mol/s, concentration(unknown compound) 0.0025 to 0.25 mg/ml
  NAD+ + Coenzyme A + Butanal => Butanoyl-CoA + NADH + H+; pH 9, 25 °C; concentration(NAD+) 0 to 0.001 M, Km(NAD+) 0.00016 M, Vmax 1.417e-08 mol/s, concentration(Coenzyme A) 0.0002 M, concentration(unknown compound) 0.0025 to 0.25 mg/ml, concentration(Butanoyl-CoA) 0.01 M
Clostridium beijerinckii: acetaldehyde dehydrogenase (acetylating) (EC 1.2.1.10).
  H+ + Butanoyl-CoA + NADH => NAD+ + Butanal + Coenzyme A; rate law Ping Pong; pH 6.5; concentration(unknown compound) 0.021 mg/ml, Km(Butanoyl-CoA) 0.000166 M, Vmax/Km(Butanoyl-CoA) 0.02333 l g^-1 s^-1, Vmax/Km(NADH) 0.5167 l g^-1 s^-1, concentration(NADH) 1e-06 to 4e-05 M, Vmax 3.967e-06 mol s^-1 g^-1, Km(NADH) 7.6e-06 M, concentration(Butanoyl-CoA) 6.5e-05 to 0.001 M
  Coenzyme A + NAD+ + Butanal => Butanoyl-CoA + NADH + H+; pH 9; Km(Butanal) 0.0037 M, Vmax 0.0001 mol s^-1 g^-1, concentration(Coenzyme A) 0.00012 M, concentration(NAD+) 0.00032 M, concentration(unknown compound) 0.008 mg/ml, concentration(Butanal) 0 to 0.011 M
  NAD+ + Butanal + Coenzyme A => H+ + NADH + Butanoyl-CoA; pH 9; concentration(NAD+) 0.00032 M, concentration(Coenzyme A) 0 to 0.0002 M, Vmax 0.0001067 mol s^-1 g^-1, concentration(Butanal) 0.011 M, Km(Coenzyme A) 6.4e-05 M, concentration(unknown compound) 0.008 mg/ml
  Butanal + NAD+ + Coenzyme A => H+ + Butanoyl-CoA + NADH; pH 9; concentration(unknown compound) 0.008 mg/ml, Vmax 0.0001367 mol s^-1 g^-1, concentration(NAD+) 0 to 0.00032 M, concentration(Coenzyme A) 0.00012 M, Km(NAD+) 0.00025 M, concentration(Butanal) 0.011 M